microRNA: hsa-miR-128-3p
Species: Homo sapiens
Database: miRTarBase
Content: experimentally tested microRNA to target interactions; genes are those of the organism named

Repressed targets with strong evidence (54):
- MEG3 (maternally expressed 3): Luciferase reporter assay, Western blotting, Immunoprecipitaion (IP), Immunofluorescence, qRT-PCR, Flow cytometry; PMID 31921854
- LGALS3 (galectin 3): Luciferase reporter assay, qRT-PCR, Western blot (site aagguuucauGUOCACUGUGa); Western blotting, qRT-PCR (site AAGGUUUCAUGUUCACUGUGA); PMID 28146425, 34811696
- RICTOR (RPTOR independent companion of MTOR complex 2): Chromatin immunoprecipitation, Immunoblot, Luciferase reporter assay, Microarray, qRT-PCR; PMID 27893811
- CYP2C9 (cytochrome P450 family 2 subfamily C member 9): EMSA, Luciferase reporter assay, qRT-PCR, Western blot (site UUUCACUGUG, UUUCACUAU); PMID 25704921
- RXRA (retinoid X receptor alpha): Luciferase reporter assay, Microarray, qRT-PCR, Western blot (site 5' GCCUUCCUGUGACUGACUGUGAA 3'); PMID 23990020
- TGFBR1 (transforming growth factor beta receptor 1): Luciferase reporter assay, Western blot; PMID 20054641
- SNAI2 (snail family transcriptional repressor 2): Flow, qRT-PCR, Western blot; PMID 23019226
- EGFR (epidermal growth factor receptor): Western blot (site CACAGUCACAGU); Other, Western blot; PMID 22853714, 18304967
- MAPK14 (mitogen-activated protein kinase 14): Immunoblot, Luciferase reporter assay, qRT-PCR; PMID 23109423
- BMI1 (BMI1 proto-oncogene, polycomb ring finger): Immunohistochemistry, In situ hybridization, Microarray, qRT-PCR, Western blot (site CTATGTAGCCATGTCACTGTGA); Luciferase reporter assay, Western blot (site ucuauguagccaugucacuguga); Northern blot, Western blot (site AGTGTCACTGTACCGATGTAT); Flow, qRT-PCR, Western blot; Luciferase reporter assay; Immunohistochemistry, Microarray, qRT-PCR, Western blot; Immunohistochemistry, In situ hybridization, Microarray, qRT-PCR, Western blot, Luciferase reporter assay, Northern blot, Other, Flow; PMID 19010882, 20574517, 19941032, 23019226, 24903149, 26717043, 20029422
- PTEN (phosphatase and tensin homolog): Luciferase reporter assay, qRT-PCR, Western blot; PMID 24132591
- PFKL (phosphofructokinase, liver type): Luciferase reporter assay, qRT-PCR, Western blot; PMID 27186417
- SREBF2 (sterol regulatory element binding transcription factor 2): Luciferase reporter assay, Microarray, qRT-PCR, Western blot; PMID 23990020
- ISL1 (ISL LIM homeobox 1): Luciferase reporter assay; PMID 24055866
- NTRK3 (neurotrophic receptor tyrosine kinase 3): Luciferase reporter assay (site GGUUGCCCCUUCUUCCCUCCAAUCAUCACUGUGC, GGUUGCCCCUUCUUCCCUCCAGUCAUCACUGUGC); Luciferase reporter assay (site GGUUGCCCCUUCUUCCCUCCAAUCAUCACUGUGC); Luciferase reporter assay, Other, westernblotting, qrt-pcr; PMID 19370765, 21143953, 33575204
- SMAD2 (SMAD family member 2): Luciferase reporter assay (site UGUUGUUUGCCCAGCCACUGUGA......GCUGCAUCCUUGGUGCACUGUGA, UGUUGUUUGCCCAGCCAACUCA......GCUGCAUCCUUGGUGCACUGUGA); PMID 27087048
- NECTIN4 (nectin cell adhesion molecule 4): Luciferase reporter assay, Western blot (site CAUGCAUGCAGGUCGUCAUGUGUG); Luciferase reporter assay, Western blot; PMID 27507538
- EPHB1 (EPH receptor B1): Luciferase reporter assay, qRT-PCR, Western blot (site AAGGGGGACCAGAGGUUGACCACUGUGG, AUGGCGCUGGAGACCAAGACGUGACACG); PMID 23835497
- SMAD5 (SMAD family member 5): Luciferase reporter assay, Western blotting, Immunohistochemistry (IHC), qRT-PCR; PMID 32178675
- WEE1 (WEE1 G2 checkpoint kinase): GFP reporter assay, Luciferase reporter assay, qRT-PCR; PMID 21358821
- DCX (doublecortin): Luciferase reporter assay, qRT-PCR, Western blot (site CATCTGAAAACACTGTGAGAATTTGTTT, GGTGCTGTGAACTGTGAGTGCTGAAGA); PMID 19713529
- MTOR (mechanistic target of rapamycin kinase): Chromatin immunoprecipitation, Immunoblot, Luciferase reporter assay, Microarray, qRT-PCR; PMID 27893811
- GRM5 (glutamate metabotropic receptor 5): Luciferase reporter assay, Microarray, Immunohistochemistry (IHC); PMID 32958647
- EPHB2 (EPH receptor B2): Luciferase reporter assay, qRT-PCR, Western blot (site GGAGGCCAGGACCCGGAUCAUUCACUGUGA, GGAGGCCAGGACCCGGAUCAUUGUGACACU); PMID 23835497
- SREBF1 (sterol regulatory element binding transcription factor 1): Luciferase reporter assay, Microarray, qRT-PCR, Western blot; PMID 23990020
- KLHDC8A (kelch domain containing 8A): Luciferase reporter assay, Western blotting, qRT-PCR (site AAACCCUCUCAUUUACACUGUGG); PMID 37814858
- NEK2 (NIMA related kinase 2): Luciferase reporter assay, qRT-PCR, Western blot, DNA methylation analysis (site UUUGUGAAAAUUCAU-CACUGUG-A); PMID 24046120
- MET (MET proto-oncogene, receptor tyrosine kinase): Luciferase reporter assay, Western blotting, qRT-PCR (site AACACUGCACUGUGAACAUUU); PMID 35252056
- SPTAN1 (spectrin alpha, non-erythrocytic 1): Luciferase reporter assay, qRT-PCR, Western blot; PMID 27765930
- CSF1 (colony stimulating factor 1): Immunoblot, Luciferase reporter assay, qRT-PCR; Flow, qRT-PCR, Western blot; Luciferase reporter assay, Western blot (site UGAAGGAAGCCAUUGCACUGUGA); PMID 22909061, 23019226, 24415783
- VEGFC (vascular endothelial growth factor C): Flow, qRT-PCR, Western blot; ELISA, Immunohistochemistry, Luciferase reporter assay, qRT-PCR, Western blot (site 5'aauugguaaaacUCACUGUGa3'); PMID 25001183, 26460960
- FADD (Fas associated via death domain): Luciferase reporter assay, qRT-PCR, Western blot; PMID 24316133
- KLF4 (KLF transcription factor 4): Flow, qRT-PCR, Western blot; PMID 23019226
- PIK3R1 (phosphoinositide-3-kinase regulatory subunit 1): Chromatin immunoprecipitation, Immunoblot, Luciferase reporter assay, Microarray, qRT-PCR; PMID 27893811
- ABCA1 (ATP binding cassette subfamily A member 1): Luciferase reporter assay, Microarray, qRT-PCR, Western blot (site 5芒鈧鈩AAAAATCAAAAGGCACTGTGAA 3芒鈧鈩); PMID 23990020
- IRS1 (insulin receptor substrate 1): Luciferase reporter assay, Western blotting, Immunoprecipitaion (IP), Immunofluorescence, In situ hybridization (site AAAAAAAAAAUGCACUGUGA); PMID 32223896
- E2F3 (E2F transcription factor 3): Luciferase reporter assay (site UUAAGUGCCUACUGGAAAUGCACUGUG, UUAAGUGCCUACUGGAAAUGacgacac); Luciferase reporter assay; PMID 18810376, 19013014
- GOLM1 (golgi membrane protein 1): Immunoprecipitaion (IP), Luciferase reporter assay, qRT-PCR, Western blotting (site GACTGAATACTGAAAACTGTGAA); PMID 34007135
- RET (ret proto-oncogene): Flow, Luciferase reporter assay; PMID 23022987
- ADORA2B (adenosine A2b receptor): Luciferase reporter assay, qRT-PCR, Western blot; Other, PAR-CLIP, Luciferase reporter assay, qRT-PCR, Western blot; PMID 26478435, 20388705
- PPP1CC (protein phosphatase 1 catalytic subunit gamma): Luciferase reporter assay, Western blotting, RNA-seq, ChIP-seq, qRT-PCR; PMID 34124052
- IGF1 (insulin like growth factor 1): Chromatin immunoprecipitation, Immunoblot, Luciferase reporter assay, Microarray, qRT-PCR; PMID 27893811
- SNAI1 (snail family transcriptional repressor 1): ChIP-seq, Immunohistochemistry, Luciferase reporter assay, qRT-PCR, Western blot; PMID 28424413
- BAX (BCL2 associated X, apoptosis regulator): Luciferase reporter assay, qRT-PCR, Western blot; PMID 23526655
- NANOG (Nanog homeobox): Flow, qRT-PCR, Western blot; Luciferase reporter assay; PMID 23019226, 24903149
- RELN (reelin): qRT-PCR, Western blot, Luciferase reporter assay (site ACTTTCCCACACTGTGAACTAATGACA, TTGTTTTTTCATTGTGTTTTCTT); PMID 19713529
- HOXA10 (homeobox A10): PAR-CLIP, luciferasereporterassay, westernblotting, qrt-pcr; PMID 33116855
- ABCG1 (ATP binding cassette subfamily G member 1): Luciferase reporter assay, Microarray, qRT-PCR, Western blot (site 5芒鈧鈩AACAGGAAGAUUAGACACUGUGG 3芒鈧鈩); PMID 23990020
- FBXW7 (F-box and WD repeat domain containing 7): Luciferase reporter assay, Microarray, Northern blot, Western blot; PMID 20042474
- GFOD3P (Gfo/Idh/MocA-like oxidoreductase domain containing 3, pseudogene): Immunoprecipitaion (IP), Luciferase reporter assay, qRT-PCR, Western blotting (site CCCTTCGCCAGTCCACTGTGA); PMID 34007135
- SIRT1 (sirtuin 1): Luciferase reporter assay (site uaccuaucacugug); Luciferase reporter assay, westernblotting, qrt-pcr; PMID 23492773, 32528236
- SUZ12 (SUZ12 polycomb repressive complex 2 subunit): Immunohistochemistry, Luciferase reporter assay, qRT-PCR (site uauuccaacuccgagcacugugg, uuuaagauguguuuaacugugag); PMID 23733246
- PDK1 (pyruvate dehydrogenase kinase 1): Luciferase reporter assay, qRT-PCR, Western blot (site GUGAUCACUUUCUUGCACUGUGA); Luciferase reporter assay, qRT-PCR, Western blot, microarray; PMID 26949090, 31603566
- LIN28A (lin-28 RNA binding posttranscriptional regulator A): Flow, qRT-PCR, Western blot; PMID 23019226

Tested and not found to be a functional target (3):
- CTDSP1 (CTD small phosphatase 1): Reporter assay; PMID 17403776
- POU5F1 (POU class 5 homeobox 1): Reporter assay; PMID 19409607
- SOX2 (SRY-box transcription factor 2): Reporter assay; PMID 19409607

Weak evidence from CLASH, PMID 23622248 (38):
- KDM3B (lysine demethylase 3B)
- POP4 (POP4 ribonuclease P/MRP subunit)
- ZFHX4 (zinc finger homeobox 4)
- BRWD1 (bromodomain and WD repeat domain containing 1)
- PDS5A (PDS5 cohesin associated factor A)
- KMT5B (lysine methyltransferase 5B)
- XRCC6 (X-ray repair cross complementing 6)
- UBE2G2 (ubiquitin conjugating enzyme E2 G2)
- RAB22A (RAB22A, member RAS oncogene family)
- CISD1 (CDGSH iron sulfur domain 1)
- HIP1R (huntingtin interacting protein 1 related)
- KPNB1 (karyopherin subunit beta 1)
- DDX18 (DEAD-box helicase 18)
- PARP1 (poly(ADP-ribose) polymerase 1)
- LARP1 (La ribonucleoprotein 1, translational regulator)
- WDR81 (WD repeat domain 81)
- C19orf47 (chromosome 19 open reading frame 47)
- STK35 (serine/threonine kinase 35)
- SH3D19 (SH3 domain containing 19)
- C2orf72 (chromosome 2 open reading frame 72)
- RPL21 (ribosomal protein L21)
- NDUFC2 (NADH:ubiquinone oxidoreductase subunit C2)
- CNOT1 (CCR4-NOT transcription complex subunit 1)
- RPS24 (ribosomal protein S24)
- IGF2R (insulin like growth factor 2 receptor)
- SLC71A2 (solute carrier family 71 member 2)
- DNAJC8 (DnaJ heat shock protein family (Hsp40) member C8)
- LSM3 (LSM3 homolog, U6 small nuclear RNA and mRNA degradation associated)
- SNX11 (sorting nexin 11)
- ALDH9A1 (aldehyde dehydrogenase 9 family member A1)
- FUBP3 (far upstream element binding protein 3)
- INO80D (INO80 complex subunit D)
- NOP53 (NOP53 ribosome biogenesis factor)
- CCDC117 (coiled-coil domain containing 117)
- HSP90B1 (heat shock protein 90 beta family member 1)
- METTL25 (methyltransferase like 25)
- TUBB4B (tubulin beta 4B class IVb)
- ETF1 (eukaryotic translation termination factor 1)

Weak evidence from HITS-CLIP, PMID 19536157 (7):
- CCDC59 (coiled-coil domain containing 59)
- KBTBD11 (kelch repeat and BTB domain containing 11)
- LOXL2 (lysyl oxidase like 2)
- PNKD (PNKD metallo-beta-lactamase domain containing)
- RGS6 (regulator of G protein signaling 6)
- TP53INP2 (tumor protein p53 inducible nuclear protein 2)
- ZNF394 (zinc finger protein 394)

Weak evidence from HITS-CLIP, PMID 21572407 (1):
- DYNC2LI1 (dynein cytoplasmic 2 light intermediate chain 1)

Weak evidence from HITS-CLIP, PMID 22927820 (1):
- PKD1 (polycystin 1, transient receptor potential channel interacting)

Weak evidence from HITS-CLIP, PMID 23313552 (10):
NDST1 SOS1 SRPRA ALG14 RUNX1 IHO1 TOPBP1 DBR1 ZNF329 LNPEP

Weak evidence from HITS-CLIP, PMID 23824327 (38):
R3HDM2, SERPING1, MYO1F, IMP4, KREMEN1, MPRIP, SLC26A2, EMC3, RBBP4, YWHAZ, C17orf75, MAPKAPK5, ZYG11B, CCR4, ZNF562, DARS1, SLC6A17, TMEM120B, KIN, SSR1, TMEM192, RILPL1, MOB3A, POLR1B, NR2F2,
TNFSF15, TIMM10, WDR55, OR7D2, POPDC2, COX18, HINT1, CYP20A1, ATP5F1A, ADAMTS5, S1PR2, PRRG4, SPINDOC

Weak evidence from HITS-CLIP, PMID 27418678 (1):
MPI

Weak evidence from Microarray, PMID 17612493 (162):
A2M, ACADM, ACSL5, ADAMTS4, AJUBA, ALDH4A1, ARF6, ARHGAP12, ARHGAP5, ARL10, ATP6V1C1, ATP8A1, AZGP1, B4GALT1, BAG2, BMPR2, BOC, BPGM, BPIFB3, BRCA2, CASC3, CASQ2, CCDC6, CCL17, CD300A,
CDH5, CDK19, CDY2B, CETN1, CLCA4, CLDN5, CLPP, CLSPN, CMTM6, CNNM2, CPEB4, CYRIB, DACT2, DCK, DCP2, DCPH1, DNAJB8, E2F7, EFEMP2, EPB41L1, EYA4, FAM89A, FAM9B, FKBP10, FNBP1,
FRA10AC1, FXYD2, FYN, G6PC3, GAS7, GATA6, GCC2, GCNT2, GDNF, GLRX, GNAQ, GOLPH3L, GPR83, HACD3, HEY2, HMOX1, HTRA4, INA, INTS2, INTS8, JAK1, KCNJ6, KIAA0319L, KLF5, KMT2C,
KNG1, LDLR, LILRB5, LONRF1, LRRC40, LYSMD3, MAPK6, MARCKSL1, MCTP1, MID2, MOB1A, MOB1B, MOB3B, MPP2, MRPS14, MUC13, MYPN, NBEA, NCK2, PDE3A, PDE3B, PDPK1, PDZRN4, PHF14, PI4K2A,
PIK3C2B, PLA2G5, PLAAT5, PRKAA1, PRR11, PRXL2B, PTCHD1, PTCHD3, PTGS2, PYGO1, RASSF6, RBBP5, RBM24, RFX3, RGS14, RND1, RNF144B, RO60, ROPN1L, SEC61A1, SERTAD4, SETD7, SFXN2, SGPP1, SH3BGRL,
SH3RF1, SLC16A1, SLC17A4, SLC22A14, SLC35F4, SLC39A11, SLC7A11, SMCHD1, SNRK, SOX11, STAG1, STK3, SUMF1, TAGLN, TBX3, TCIM, TM4SF1, TNNI1, TRARG1, TRIM36, TSPAN13, TSPAN6, TUBBP1, TXNIP, UBE2D1,
UBE2N, UBE2W, UNC13C, VPS13C, VPS13D, WNT3A, YPEL1, ZBED10P, ZNF236, ZNF552, ZNF614, ZNF652

Weak evidence from PAR-CLIP, PMID 20371350 (7):
CNNM4, H3-5, HNRNPF, PAIP2, SDE2, SERTAD2, SP1

Weak evidence from PAR-CLIP, PMID 21572407 (10):
- EIF5A2 (eukaryotic translation initiation factor 5A2)
- EN2 (engrailed homeobox 2)
- CCNK (cyclin K)
- PCTP (phosphatidylcholine transfer protein)
- RGPD4 (RANBP2 like and GRIP domain containing 4)
- NR1D2 (nuclear receptor subfamily 1 group D member 2)
- TPPP (tubulin polymerization promoting protein)
- UGCG (UDP-glucose ceramide glucosyltransferase)
- HOXB3 (homeobox B3)
- BCL2L15 (BCL2 like 15)

Weak evidence from PAR-CLIP, PMID 22012620 (13):
RNF152 SLC1A4 METTL8 TOMM40L DDAH1 GPATCH11 ZFHX3 TLNRD1 TIGD2 PROX2 KRTAP13-2 HAL MBL2

Weak evidence from PAR-CLIP, PMID 22100165 (2):
CDH6, TMEM167A

Weak evidence from PAR-CLIP, PMID 22291592 (1):
ZBTB20

Weak evidence from PAR-CLIP, PMID 23446348 (8):
NCAPD2, TMBIM6, ARPIN-AP3S2, EIF5, FZD9, PPP1R14C, FBXO6, AP3S2

Weak evidence from PAR-CLIP, PMID 23592263 (75):
- AGTRAP (angiotensin II receptor associated protein)
- PDHX (pyruvate dehydrogenase complex component X)
- ZNF148 (zinc finger protein 148)
- ZFP36L1 (ZFP36 like 1 zinc finger CCCH-type)
- NUS1 (NUS1 dehydrodolichyl diphosphate synthase subunit)
- APEX1 (apurinic/apyrimidinic endodeoxyribonuclease 1)
- CABLES1 (Cdk5 and Abl enzyme substrate 1)
- NDUFC2-KCTD14 (NDUFC2-KCTD14 readthrough)
- KAT7 (lysine acetyltransferase 7)
- BEX3 (brain expressed X-linked 3)
- SHOC2 (SHOC2 leucine rich repeat scaffold protein)
- TBC1D2B (TBC1 domain family member 2B)
- SRSF1 (serine and arginine rich splicing factor 1)
- AKIRIN1 (akirin 1)
- AP3D1 (adaptor related protein complex 3 subunit delta 1)
- RAP1B (RAP1B, member of RAS oncogene family)
- TNPO1 (transportin 1)
- GBA1 (glucosylceramidase beta 1)
- ZNF385A (zinc finger protein 385A)
- ILK (integrin linked kinase)
- SUCO (SUN domain containing ossification factor)
- TOR2A (torsin family 2 member A)
- COASY (Coenzyme A synthase)
- DCAF7 (DDB1 and CUL4 associated factor 7)
- PSPC1 (paraspeckle component 1)
- LSM1 (LSM1 homolog, mRNA degradation associated)
- LIN54 (lin-54 DREAM MuvB core complex component)
- HMGA1 (high mobility group AT-hook 1)
- DAZAP2 (DAZ associated protein 2)
- KIAA1191 (KIAA1191)
- ITCH (itchy E3 ubiquitin protein ligase)
- PDIA5 (protein disulfide isomerase family A member 5)
- USP46 (ubiquitin specific peptidase 46)
- NAA50 (N-alpha-acetyltransferase 50, NatE catalytic subunit)
- DYNLL2 (dynein light chain LC8-type 2)
- PEG10 (paternally expressed 10)
- FBLN5 (fibulin 5)
- TMEM68 (transmembrane protein 68)
- WDCP (WD repeat and coiled coil containing)
- JMY (junction mediating and regulatory protein, p53 cofactor)
- WRN (WRN RecQ like helicase)
- TAOK1 (TAO kinase 1)
- DGS2 (DiGeorge syndrome/velocardiofacial syndrome complex 2)
- CSRP2 (cysteine and glycine rich protein 2)
- ZFP1 (ZFP1 zinc finger protein)
- WASL (WASP like actin nucleation promoting factor)
- SGPL1 (sphingosine-1-phosphate lyase 1)
- DDI2 (DDI proteasomal shuttling factor 2)
- TMED5 (transmembrane p24 trafficking protein 5)
- TGFBR3 (transforming growth factor beta receptor 3)
- STARD7 (StAR related lipid transfer domain containing 7)
- TMEM91 (transmembrane protein 91)
- TGOLN2 (trans-golgi network protein 2)
- SNRNP27 (small nuclear ribonucleoprotein U4/U6.U5 subunit 27)
- DYRK3 (dual specificity tyrosine phosphorylation regulated kinase 3)
- ELL2 (elongation factor for RNA polymerase II 2)
- APPBP2 (amyloid beta precursor protein binding protein 2)
- MRPS27 (mitochondrial ribosomal protein S27)
- CANX (calnexin)
- PPIF (peptidylprolyl isomerase F)
- NLN (neurolysin)
- FOXN2 (forkhead box N2)
- SETD3 (SET domain containing 3, actin N3(tau)-histidine methyltransferase)
- HLA-DRA (major histocompatibility complex, class II, DR alpha)
- DDX6 (DEAD-box helicase 6)
- TAGLN2 (transgelin 2)
- ZNF573 (zinc finger protein 573)
- TSEN54 (tRNA splicing endonuclease subunit 54)
- PITHD1 (PITH domain containing 1)
- GOLGA8B (golgin A8 family member B)
- ANKRD40 (ankyrin repeat domain 40)
- SFXN4 (sideroflexin 4)
- ITSN2 (intersectin 2)
- RREB1 (ras responsive element binding protein 1)
- AKR7A2 (aldo-keto reductase family 7 member A2)

Weak evidence from PAR-CLIP, PMID 24398324 (13):
ADD1, ARL5B, C6orf120, CHEK2, GNG12, H3-3B, HSPB8, LRATD2, NEURL1B, PLAGL2, SLC46A3, TP53INP1, TSPYL1

Weak evidence from PAR-CLIP, PMID 26701625 (9):
- ATPAF1 (ATP synthase mitochondrial F1 complex assembly factor 1)
- FRYL (FRY like transcription coactivator)
- GDF15 (growth differentiation factor 15)
- RETREG2 (reticulophagy regulator family member 2)
- RNF187 (ring finger protein 187)
- SEC16A (SEC16 homolog A, endoplasmic reticulum export factor)
- VPS26B (VPS26 retromer complex component B)
- WDTC1 (WD and tetratricopeptide repeats 1)
- ZBTB37 (zinc finger and BTB domain containing 37)

Weak evidence from PAR-CLIP, PMID 27292025 (16):
GPI, NUP93, PROSER3, SSX2B, DSC3, SDK2, MACC1, MCRIP2, CREB5, IFITM1, RABGAP1, SSX2, TBC1D24, SFXN1, FLCN, CCNT1

Weak evidence from Sequencing, PAR-CLIP, PMID 20371350 (4):
ABHD17C, EIF2S2, USP25, ZNF800

Weak evidence from Sequencing, PMID 20371350 (64):
- ADO (2-aminoethanethiol dioxygenase)
- AFF4 (ALF transcription elongation factor 4)
- ANKFY1 (ankyrin repeat and FYVE domain containing 1)
- ANP32E (acidic nuclear phosphoprotein 32 family member E)
- ARID5B (AT-rich interaction domain 5B)
- BCL11B (BCL11 transcription factor B)
- BLOC1S2 (biogenesis of lysosomal organelles complex 1 subunit 2)
- BYSL (bystin like)
- CASP3 (caspase 3)
- CD2AP (CD2 associated protein)
- CDC50A (cell division cycle 50 P4-ATPase accessory subunit A)
- CERK (ceramide kinase)
- CTSZ (cathepsin Z)
- DCAF12 (DDB1 and CUL4 associated factor 12)
- DNAJC27 (DnaJ heat shock protein family (Hsp40) member C27)
- ESCO2 (establishment of sister chromatid cohesion N-acetyltransferase 2)
- FAM217B (family with sequence similarity 217 member B)
- FOXP4 (forkhead box P4)
- GFPT2 (glutamine--fructose-6-phosphate transaminase 2)
- GNB5 (G protein subunit beta 5)
- GPAM (glycerol-3-phosphate acyltransferase, mitochondrial)
- HOXC6 (homeobox C6)
- ITPR1 (inositol 1,4,5-trisphosphate receptor type 1)
- ITPRID2 (ITPR interacting domain containing 2)
- KCTD14 (potassium channel tetramerization domain containing 14)
- KIF5B (kinesin family member 5B)
- KLHL23 (kelch like family member 23)
- LBR (lamin B receptor)
- LIFR (LIF receptor subunit alpha)
- LITAF (lipopolysaccharide induced TNF factor)
- LMNB1 (lamin B1)
- MAP2K1 (mitogen-activated protein kinase kinase 1)
- MBTD1 (mbt domain containing 1)
- MIER3 (MIER family member 3)
- MKLN1 (muskelin 1)
- MKNK2 (MAPK interacting serine/threonine kinase 2)
- MMS22L (MMS22 like, DNA repair protein)
- MRPL44 (mitochondrial ribosomal protein L44)
- MYO9A (myosin IXA)
- NOP2 (NOP2 nucleolar protein)
- NUFIP2 (nuclear FMR1 interacting protein 2)
- NXT1 (nuclear transport factor 2 like export factor 1)
- PAGR1 (PAXIP1 associated glutamate rich protein 1)
- PLAG1 (PLAG1 zinc finger)
- RAB21 (RAB21, member RAS oncogene family)
- RAB8B (RAB8B, member RAS oncogene family)
- RMND5A (required for meiotic nuclear division 5 homolog A)
- RNF182 (ring finger protein 182)
- RPL28 (ribosomal protein L28)
- RPS6KA5 (ribosomal protein S6 kinase A5)
- SLC39A7 (solute carrier family 39 member 7)
- SLC5A3 (solute carrier family 5 member 3)
- SUPT7L (SPT7 like, STAGA complex subunit gamma)
- TMEM170B (transmembrane protein 170B)
- TMTC3 (transmembrane O-mannosyltransferase targeting cadherins 3)
- TRMT112 (tRNA methyltransferase activator subunit 11-2)
- TUB (TUB bipartite transcription factor)
- TUSC3 (tumor suppressor candidate 3)
- UBR4 (ubiquitin protein ligase E3 component n-recognin 4)
- VPS4B (vacuolar protein sorting 4 homolog B)
- YIPF5 (Yip1 domain family member 5)
- ZBTB18 (zinc finger and BTB domain containing 18)
- ZIC5 (Zic family zinc finger 5)
- ZNF490 (zinc finger protein 490)
